Regulator: amisulpride
Type: chemical
Organism: Homo sapiens
Identifier: CHEBI:64045

Targets:
1. amisulpride (chemical) down-regulates the activity of DRD2 by chemical inhibition. PMID 1975644
2. amisulpride (chemical) down-regulates the activity of DRD3 by chemical inhibition. PMID 1975644